Automatic matches of the figure's words to Homo sapiens gene names (unchecked): CD80, CD86, LCK, ZAP70, MTOR, BATF, CDK2, CDC25A

Caption: Exhausted T cells in the TME are characterized by the coexpression of multiple inhibitory molecules, including PD-1 and CTLA4. There are several signaling pathways potentially involved in the development of T-cell exhaustion within the TME: a PD-1/PDL1 signaling can antagonize TCR signaling by preventing the phosphorylation of the TCR-proximal signaling molecules Lck and ZAP70. b, c PD-1/PD-L1 signaling inhibits the TCR/CD28-mediated activation of the PI3K/Akt/mTOR and Ras/MEK/ERK pathways to induce cell cycle arrest through p27- and p15-mediated cascades. CTLA-4 binding to CD80/86 activates the phosphatase PP2A, directly inhibits Akt/mTOR signaling and promotes cell cycle arrest in T cells. d PD-1/PDL1 signaling induces the transcription of exhaustion-related molecules and suppresses the transcription of effector molecules regulated by the transcription factors NFAT and BATF, respectively. e The inhibition of PI3K/Akt/mTOR signaling mediated by either PD-1/PD-L1 or CTLA4 results in decreases in glycolysis and amino acid metabolism and suppresses the metabolic regulator PGC1α and mitochondrial biogenesis. Furthermore, glucose deprivation decreases the concentration of the glycolytic metabolite PEP and subsequently inactivates the Ca2+-NFAT signaling pathway to suppress T-cell effector functions. In addition, cholesterol accumulation in the TME induces T-cell exhaustion via the molecular regulation of ER stress. PD-1 programmed cell death protein 1, PD-L1 PD ligand 1, CTLA-4 cytotoxic T-lymphocyte antigen-4, GLUT glucose transporter, TCR T-cell receptor, Lck lymphocyte-specific protein tyrosine kinase, ZAP70 zeta-chain-associated protein kinase 70, ITSM immunoreceptor tyrosine-based switch motif, ITIM immunoreceptor tyrosine-based inhibitory motif, SHP-1/SHP-2 SH2-domain containing tyrosine phosphatases 1/2, NFAT nuclear factor of activated T cell, BATF basic leucine transcription factor, AP-1 activator protein 1, PP2A protein phosphatase 2A, PI3K phosphoinositide 3-kinase, Akt protein kinase B, mTOR mammalian target of rapamycin, MEK mitogen-activated protein/extracellular signal-regulated kinase kinase, ERK extracellular signal-regulated kinase, Cdk2 cyclin-dependent kinase 2, CDC25A cell division 25A, PGC1α PPAR-gamma coactivator 1α, PEP phosphoenolpyruvate, FAO fatty acid β-oxidation, ER endoplasmic reticulum.
Paper: Exhaustion and senescence: two crucial dysfunctional states of T cells in the tumor microenvironment. Yangjing Zhao, et al. Cell Mol Immunol. 2020 Jan;17(1):27-35. PMC6952436, F1
Pathway figure: Exhaustion and senescence: two crucial dysfunctional states of T cells in the tumor microenvironment
